iCN718: 3PG transport
Organism: Acinetobacter baumannii AYE
1 reaction.

1. 3 Phospho D glycerate transport inout via proton symport
   3-Phospho-D-glycerate [extracellular space] + H+ [extracellular space] -> 3-Phospho-D-glycerate [cytosol] + H+ [cytosol]
   MetaNetX MNXR94973